N,N-dimethylsphingosine
Rattus norvegicus, Comparative Toxicogenomics Database, MeSH C061800

Interactions in context:
- N,N-dimethylsphingosine inhibits the reaction [Glucose results in increased expression of FN1 protein] (PMID 21998146)
- N,N-dimethylsphingosine inhibits the reaction [Glucose results in increased activity of SPHK1 protein] (PMID 21998146)
